Proposed model of CpdA attenuation of PTX resistance with TLR-4-mediated IL-6, IL-8 and XIAP
Compound A attenuates toll-like receptor 4-mediated paclitaxel resistance in breast cancer and melanoma through suppression of IL-8. Rochanawan Sootichote, et al. BMC Cancer. 2018;18:231. PMC5830047, F6

Proposed model of CpdA attenuation of PTX resistance with TLR-4-mediated IL-6, IL-8 and XIAP. TLR4 expressing BCA cells were activated by PTX during PTX administration aiming to kill cancer cells, to release pro-inflammatory cytokines IL-8 and IL-6 into the tumor microenvironment. The mechanism is a TLR-4 and NF-κB dependent pathway. TLR4 is the other target of this activated pathway. The PTX-TLR4 mediated effect can aggravate cancer progression including metastasis, PTX resistance and angiogenesis. This phenomenon can be targeted by a NF-κB specific inhibitor, CpdA, leading to the attenuation of TLR-4-mediated PTX resistance
